SNRNP70: innate immunity interactions
Curated in InnateDB. Organism: Homo sapiens.

- APP interacts with SNRNP70 (physical association). protein array, PMID 21832049
- CLK2 interacts with SNRNP70 (physical association). coimmunoprecipitation, epithelial cell, embryonic kidney cell line, PMID 21988832
- EZH2 interacts with SNRNP70 (physical association). anti bait coimmunoprecipitation, epithelial cell, prostate gland, PMID 24457600; affinity chromatography technology, PMID 24457600
- LGALS3 interacts with SNRNP70 (physical association). coimmunoprecipitation, epithelial cell, cervical cancer cell line, PMID 19603745
- Phosphorylation of SNRNP70 by SRPK2 (phosphorylation reaction; SRPK2 as enzyme, SNRNP70 as enzyme target). protein kinase assay, PMID 23602568
- Phosphorylation of SNRNP70 by SRPK1 (phosphorylation reaction; SRPK1 as enzyme, SNRNP70 as enzyme target). protein kinase assay, PMID 23602568
- RNF2 interacts with SNRNP70 (physical association). anti bait coimmunoprecipitation, epithelial cell, prostate gland, PMID 24457600; affinity chromatography technology, PMID 24457600
- SUZ12 interacts with SNRNP70 (physical association). anti bait coimmunoprecipitation, epithelial cell, prostate gland, PMID 24457600; affinity chromatography technology, PMID 24457600